A lipid-related gene of Homo sapiens (LIPID MAPS Proteome Database).

EC Number: 3.1.3.86
Summary: This gene is a member of the inositol polyphosphate-5-phosphatase (INPP5) family and encodes a protein with an N-terminal SH2 domain, an inositol phosphatase domain, and two C-terminal protein interaction domains. Expression of this protein is restricted to hematopoietic cells where its movement from the cytosol to the plasma membrane is mediated by tyrosine phosphorylation. At the plasma membrane, the protein hydrolyzes the 5' phosphate from phosphatidylinositol (3,4,5)-trisphosphate and inositol-1,3,4,5-tetrakisphosphate, thereby affecting multiple signaling pathways. The protein is also partly localized to the nucleus, where it may be involved in nuclear inositol phosphate signaling processes. Overall, the protein functions as a negative regulator of myeloid cell proliferation and survival. Mutations in this gene are associated with defects and cancers of the immune system. Alternative splicing of this gene results in multiple transcript variants. [provided by RefSeq, Feb 2014]
Catalytic Activity: 1-phosphatidyl-1D-myo-inositol 3,4,5- triphosphate + H(2)O = 1-phosphatidyl-1D-myo-inositol 3,4- diphosphate + phosphate. {ECO
Enzyme Regulation: Activated upon translocation to the sites of synthesis of PtdIns(3,4,5)P3 in the membrane.
Function: Phosphatidylinositol (PtdIns) phosphatase that specifically hydrolyzes the 5-phosphate of phosphatidylinositol- 3,4,5-trisphosphate (PtdIns(3,4,5)P3) to produce PtdIns(3,4)P2, thereby negatively regulating the PI3K (phosphoinositide 3-kinase) pathways. Acts as a negative regulator of B-cell antigen receptor signaling. Mediates signaling from the FC-gamma-RIIB receptor (FCGR2B), playing a central role in terminating signal transduction from activating immune/hematopoietic cell receptor systems. Acts as a negative regulator of myeloid cell proliferation/survival and chemotaxis, mast cell degranulation, immune cells homeostasis, integrin alpha-IIb/beta-3 signaling in platelets and JNK signaling in B-cells. Regulates proliferation of osteoclast precursors, macrophage programming, phagocytosis and activation and is required for endotoxin tolerance. Involved in the control of cell-cell junctions, CD32a signaling in neutrophils and modulation of EGF-induced phospholipase C activity. Key regulator of neutrophil migration, by governing the formation of the leading edge and polarization required for chemotaxis. Modulates FCGR3/CD16-mediated cytotoxicity in NK cells. Mediates the activin/TGF-beta-induced apoptosis through its Smad-dependent expression. May also hydrolyze PtdIns(1,3,4,5)P4, and could thus affect the levels of the higher inositol polyphosphates like InsP6.
Ptm: Tyrosine phosphorylated by the members of the SRC family after exposure to a diverse array of extracellular stimuli such as cytokines, growth factors, antibodies, chemokines, integrin ligands and hypertonic and oxidative stress. Phosphorylated upon IgG receptor FCGR2B-binding. {ECO
Similarity: Belongs to the inositol 1,4,5-trisphosphate 5- phosphatase family.
Similarity: Contains 1 SH2 domain. {ECO
Subcellular Location: Cytoplasm . Membrane ; Peripheral membrane protein . Note=Translocates to the plasma membrane when activated, translocation is probably due to different mechanisms depending on the stimulus and cell type. Partly translocated via its SH2 domain which mediates interaction with tyrosine phosphorylated receptors such as the FC-gamma-RIIB receptor (FCGR2B) or CD16/FCGR3. Tyrosine phosphorylation may also participate in membrane localization (By similarity).
Subunit: Interacts with tyrosine phosphorylated forms of SHC1, DOK1, DOK3, PTPN11/SHP-2, SLAMF1/CD150. Interacts with PTPN11 in response to IL-3. Interacts with receptors EPOR, MS4A2/FCER1B and FCER1G, FCGR2A, FCGR2B and FCGR3. Interacts with GRB2 and PLCG1. Interacts with tyrosine kinases SRC and TEC. Interacts with FCGR2A, leading to regulate gene expression during the phagocytic process. Interacts with c-Met/MET (By similarity). Interacts with MILR1 (tyrosine-phosphorylated). Can weakly interact (via NPXY motif 2) with DAB2 (via PID domain); the interaction is impaired by tyrosine phosphorylation of the NPXY motif (By similarity).
Tissue Specificity: Specifically expressed in immune and hematopoietic cells. Expressed in bone marrow and blood cells. Levels vary considerably within this compartment. Present in at least 74% of immature CD34+ cells, whereas within the more mature population of CD33+ cells, it is present in only 10% of cells. Present in the majority of T-cells, while it is present in a minority of B-cells (at protein level). {ECO
KEGG pathways: B cell receptor signaling pathway; Fc epsilon RI signaling pathway; Fc gamma R-mediated phagocytosis
Reactome pathways: Synthesis of IP3 and IP4 in the cytosol
GO function: inositol-polyphosphate 5-phosphatase activity (TAS); phosphatidylinositol trisphosphate phosphatase activity (IEA)
GO process: apoptotic process (IEA); blood coagulation (TAS); determination of adult lifespan (IEA); immunoglobulin mediated immune response (IEA); inositol phosphate metabolic process (TAS); intracellular signal transduction (IEA); leukocyte migration (TAS); negative regulation of B cell proliferation (IEA); negative regulation of bone resorption (IEA); negative regulation of immune response (IEA); negative regulation of interleukin-6 biosynthetic process (IEA); negative regulation of monocyte differentiation (IEA); negative regulation of neutrophil differentiation (IEA); negative regulation of osteoclast differentiation (IEA); negative regulation of signal transduction (IEA); phosphate-containing compound metabolic process (TAS); phosphatidylinositol biosynthetic process (TAS); phosphatidylinositol dephosphorylation (IEA); phospholipid metabolic process (TAS); positive regulation of apoptotic process (IEA); positive regulation of B cell differentiation (IEA); positive regulation of erythrocyte differentiation (IEA); signal transduction (TAS); small molecule metabolic process (TAS); T cell receptor signaling pathway (TAS)
GO component: cytosol (TAS); membrane (IEA)
Domains: Endonuclease/exonuclease/phosphatase; Inositol polyphosphate-related phosphatase; SH2 domain

Together, these records describe INPP5D, inositol polyphosphate-5-phosphatase, 145kDa (Homo sapiens).